Pentose and glucuronate interconversion in Citrobacter koseri (strain ATCC BAA-895 / CDC 4225-83 / SGSC4696)

Class: Carbohydrate metabolism

Member: Altronate oxidoreductase, gene uxaB (CKO_01541), UniProt A8AGR0, EC 1.1.1.58
  D-altronate + NAD(+) = keto-D-tagaturonate + NADH + H(+) [RHEA:17813]
  Evidence for the pathway: by sequence model
